Thyroxine (T4) in serum, Decreased leads to Occurrence, Cytoplasmic vacuolization (podocyte)
Key event relationship 2475, AOP-Wiki
Upstream event: Thyroxine (T4) in serum, Decreased
Downstream event: Occurrence, Cytoplasmic vacuolization (podocyte)

Taxa (evidence): Sprague-Dawley, human

Part of:
- Kidney dysfunction by decreased thyroid hormone (AOP 128)